Specific evolution of genes involved in steroid-related derivative biosynthesis in Physalis
The Physalis floridana genome provides insights into the biochemical and morphological evolution of Physalis fruits. Jiangjie Lu, et al. Hortic Res. 2021;8:244. PMC8602270, F5

A A simplified steroid-related derivative biosynthetic pathway. The solid arrows indicate the confirmed sections, while the dashed arrows represent the proposed sections. The examined enzymes are given, and the gene numbers in different species are indicated by the histogram. MVA, mevalonic acid; MEP, methylerythritol 4-phosphate; IPI, isopentenyl pyrophosphate isomerase; GPPS, geranyl diphosphate synthase; FPPS, farnesyl diphosphate synthase; SQS, squalene synthase; SQE, squalene epoxidase; CAS, cycloartenol synthase; LAS, lanosterol synthase; HSD, 3-beta hydroxysteroid dehydrogenase/isomerase. B A schematic diagram displaying the origin and expansion of SQE genes in P. floridana. The blue square represents 15 Physalis-specific SQE genes that expanded from a conserved Solanaceae SQE (pf03G072270) but were lost in Solanum. The triangle represents the other four Solanaceae-conserved SQE genes. Detailed information is available in Supplementary Figs. and
